Lombardo2018 - Expression of PDL1 in Neuroblastoma Cancer Cell (BioModels MODEL1812070002) (part 2 of 2)

The model reproduces the time profiles of PDL1 in a Neuroblastoma Cancer Cell, considering the activating mutation of ALK: ALKF1174L. We simulate the impact of two different therapy: Crizotinib and Gefitinib, in mono-therapy and in combination assesment.

37. Erk_Feedback_Deactivation_Raf1: ERK_active [Neuroblastoma Cell Cytoplasm] => ERK_inactive [Neuroblastoma Cell Cytoplasm]
   modifier: Raf1_active [Neuroblastoma Cell Cytoplasm] (raises the rate)
   rate = Glioblastoma_Cell_Cytoplasm * HMM_Modified(Kcat, km, Raf1Active, ERK_active)
   with Kcat = 8.8912, km = 3.49649e+06
   http://link.springer.com/article/10.1007%2Fs10555-008-9119-x
38. mTORC1_Activation_RHEB: mTORC1_inactive [Neuroblastoma Cell Cytoplasm] => mTORC1_active [Neuroblastoma Cell Cytoplasm]
   modifier: RHEB [Neuroblastoma Cell Cytoplasm] (raises the rate)
   rate = Glioblastoma_Cell_Cytoplasm * HMM_Modified(Kcat, km, RHEB_active, mTORC1Inactive)
   with Kcat = 15.1212, km = 119355
39. IRS1_Feedback_Deactivation_S6K1: IRS1_active [Neuroblastoma Cell Cytoplasm] => IRS1_inactive [Neuroblastoma Cell Cytoplasm]
   modifier: S6K1_active [Neuroblastoma Cell Cytoplasm] (raises the rate)
   rate = Glioblastoma_Cell_Cytoplasm * HMM_Modified(Kcat, km, S6K1Active, IRS1Active)
   with Kcat = 1611.97, km = 896896
40. EGFR_free degradation: EGFR_free [Neuroblastoma Cell Cytoplasm] => degradedEGFR [Neuroblastoma Cell Cytoplasm]
   rate = Glioblastoma_Cell_Cytoplasm * k1 * EGFR_f
   with k1 = 0.00125
41. NGFR degradation: NGFR [Neuroblastoma Cell Cytoplasm] => degradedNGFR [Neuroblastoma Cell Cytoplasm]
   rate = Glioblastoma_Cell_Cytoplasm * k1 * NGFR
   with k1 = 0.2
42. bNGFR degradation: NGFR_bound [Neuroblastoma Cell Cytoplasm] => degradedNGFR [Neuroblastoma Cell Cytoplasm]
   rate = Glioblastoma_Cell_Cytoplasm * k1 * bNGFR
   with k1 = 0.2
43. Raf1 activation_by_Ras: Raf1_inactive [Neuroblastoma Cell Cytoplasm] => Raf1_active [Neuroblastoma Cell Cytoplasm]
   modifier: RAS_active [Neuroblastoma Cell Cytoplasm] (raises the rate)
   rate = Glioblastoma_Cell_Cytoplasm * HMM_Modified(Kcat, km, RAS_active, Raf1Inactive)
   with Kcat = 1509.36, km = 1.43241e+06
44. Raf1_deactivation_by_ERK: Raf1_active [Neuroblastoma Cell Cytoplasm] => Raf1_inactive [Neuroblastoma Cell Cytoplasm]
   modifier: ERK_active [Neuroblastoma Cell Cytoplasm] (raises the rate)
   rate = Glioblastoma_Cell_Cytoplasm * HMM_Modified(Kcat, km, ERK_active, Raf1Active)
   with Kcat = 3.928e-06, km = 68301.1
45. PI3K_Activation_Ras: PI3K_inactive [Neuroblastoma Cell Cytoplasm] => PI3K_active [Neuroblastoma Cell Cytoplasm]
   modifier: RAS_active [Neuroblastoma Cell Cytoplasm] (raises the rate)
   rate = Glioblastoma_Cell_Cytoplasm * HMM_Modified(Kcat, km, RAS_active, PI3KInactive)
   with Kcat = 0.0771067, km = 272056
46. PI3K_Activation_EGFR_di_p: PI3K_inactive [Neuroblastoma Cell Cytoplasm] => PI3K_active [Neuroblastoma Cell Cytoplasm]
   modifier: EGFR_bound [Neuroblastoma Cell Cytoplasm] (raises the rate)
   rate = Glioblastoma_Cell_Cytoplasm * HMM_Modified(Kcat, km, EGFR_di_p, PI3KInactive)
   with Kcat = 10.6737, km = 184912
47. C3G_Activation_NGFR: C3G_inactive [Neuroblastoma Cell Cytoplasm] => C3G_active [Neuroblastoma Cell Cytoplasm]
   modifier: NGFR_bound [Neuroblastoma Cell Cytoplasm] (raises the rate)
   rate = Glioblastoma_Cell_Cytoplasm * HMM_Modified(KcatC3GNGF, KmC3GNGF, bNGFR, C3GInactive)
48. P90Rsk_deactivation: P90Rsk_active [Neuroblastoma Cell Cytoplasm] => P90Rsk_inactive [Neuroblastoma Cell Cytoplasm]
   rate = Glioblastoma_Cell_Cytoplasm * k1 * P90Rsk_active
   with k1 = 0.005
49. bRAF_activation_RAS: bRaf_inactive [Neuroblastoma Cell Cytoplasm] => bRaf_active [Neuroblastoma Cell Cytoplasm]
   modifier: RAS_active [Neuroblastoma Cell Cytoplasm] (raises the rate)
   rate = Glioblastoma_Cell_Cytoplasm * HMM_Modified(Kcat, km, RAS_active, bRafInactive)
   with Kcat = 0.776, km = 360000
50. IRS1_Activation: IRS1_inactive [Neuroblastoma Cell Cytoplasm] => IRS1_active [Neuroblastoma Cell Cytoplasm]
   modifier: EGFR_bound [Neuroblastoma Cell Cytoplasm] (raises the rate)
   rate = Glioblastoma_Cell_Cytoplasm * HMM_Modified(Kcat, km, EGFR_di_p, IRS1Inactive)
   with Kcat = 10.6737, km = 184912
51. STAT1_activation: STAT1 [Neuroblastoma Cell Nucleus] => STAT1_p [Neuroblastoma Cell Nucleus]
   modifiers: EGFR_bound [Neuroblastoma Cell Cytoplasm] (raises the rate), PIAS3 [Neuroblastoma Cell Nucleus] (lowers the rate), SOCS1 [Neuroblastoma Cell Cytoplasm] (lowers the rate), SOCS3 [Neuroblastoma Cell Cytoplasm] (lowers the rate)
   rate = HMM_activation_and_inhibition_STAT1(Kcat, EGFR_di_p, PIAS3, Ki1, SOCS1, Ki2, SOCS3, Ki3, STAT1, Km)
   with Kcat = 0.419, Ki1 = 0.1, Ki2 = 19, Ki3 = 0.3, Km = 1
52. STAT3_acetilation: STAT3 [Neuroblastoma Cell Nucleus] => STAT3_ac [Neuroblastoma Cell Nucleus]
   modifier: CREBBP [Neuroblastoma Cell Nucleus] (raises the rate)
   rate = Glioblastoma_Cell_Nucleus * HMM_Modified(Kcat, km, CREBBP, STAT3)
   with Kcat = 37.7, km = 0.1
53. STAT3_phosphorilation_by_EGFR_bound: STAT3_ac [Neuroblastoma Cell Nucleus] => STAT3_ac_p [Neuroblastoma Cell Nucleus]
   modifiers: EGFR_bound [Neuroblastoma Cell Cytoplasm] (raises the rate), PIAS3 [Neuroblastoma Cell Nucleus] (lowers the rate), SOCS1 [Neuroblastoma Cell Cytoplasm] (lowers the rate), SOCS3 [Neuroblastoma Cell Cytoplasm] (lowers the rate), STAT3_p [Neuroblastoma Cell Nucleus] (lowers the rate)
   rate = HMM_activation_and_inhibition_STAT3(Kcat, EGFR_di_p, PIAS3, Ki1, SOCS1, Ki2, SOCS3, Ki3, STAT3_p, Ki4, STAT3_ac, Km)
   with Kcat = 0.419, Ki1 = 0.1, Ki2 = 19, Ki3 = 0.3, Ki4 = 0.00062, Km = 1
54. STAT3_phosporilation_by_mTORC1: STAT3 [Neuroblastoma Cell Nucleus] => STAT3_p [Neuroblastoma Cell Nucleus]
   modifier: mTORC1_active [Neuroblastoma Cell Cytoplasm] (raises the rate)
   rate = HMM_modified(Kcat, mTORC1Active, STAT3, km)
   with Kcat = 20.3596, km = 1467.82
55. PDL1_transcrition_by_STAT3_ac_p: STAT3_ac_p [Neuroblastoma Cell Nucleus] => PDL1_mRNA [Neuroblastoma Cell Nucleus]
   rate = Glioblastoma_Cell_Nucleus * Henri_Michaelis_Menten__irreversible(STAT3_ac_p, Km, V)
   with Km = 0.918449, V = 0.0301143
56. PDL1_transcrition_by_STAT1_p: STAT1_p [Neuroblastoma Cell Nucleus] => PDL1_mRNA [Neuroblastoma Cell Nucleus]
   rate = Glioblastoma_Cell_Nucleus * Henri_Michaelis_Menten__irreversible(STAT1_p, Km, V)
   with Km = 0.00549287, V = 154.143
57. PDL1_mRNA degradation: PDL1_mRNA [Neuroblastoma Cell Nucleus] => degraded_PDL1_mRNA [Neuroblastoma Cell Nucleus]
   rate = Glioblastoma_Cell_Nucleus * k1 * PDL1_mRNA
   with k1 = 1e-07
58. ASK/MLK_activation_by_JNK: ASK/MLK_inactive [Neuroblastoma Cell Cytoplasm] => ASK/MLK_active [Neuroblastoma Cell Cytoplasm]
   modifier: JNK_active [Neuroblastoma Cell Cytoplasm] (raises the rate)
   rate = Glioblastoma_Cell_Cytoplasm * HMM_Modified(Kcat, km, JNK_active, ASK_MLK_inactive)
   with Kcat = 6.77718, km = 193.443
59. MKK3/6_activation: MKK3/6_inactive [Neuroblastoma Cell Cytoplasm] => MKK3/6_active [Neuroblastoma Cell Cytoplasm]
   rate = Glioblastoma_Cell_Cytoplasm * Henri_Michaelis_Menten__irreversible(MKK3_6_inactive, Km, V)
   with Km = 0.0889526, V = 323.773
60. p38_activation: p38_inactive [Neuroblastoma Cell Nucleus] => p38_active [Neuroblastoma Cell Nucleus]
   modifier: MKK3/6_active [Neuroblastoma Cell Cytoplasm] (raises the rate)
   rate = HMM_Modified(Kcat, km, MKK3_6_active, p38_inactive)
   with Kcat = 1751.2, km = 0.0288693
61. PP2A_activation_by_p38: PP2A_inactive [Neuroblastoma Cell Cytoplasm] => PP2A_active [Neuroblastoma Cell Cytoplasm]
   modifier: p38_active [Neuroblastoma Cell Nucleus] (raises the rate)
   rate = HMM_Modified(Kcat, km, p38_active, PP2A_inactive)
   with Kcat = 1.14398e-05, km = 60421.9
62. DUSP4/6_activation_by_ERK: DUSP4/6_inactive [Neuroblastoma Cell Nucleus] => DUSP4/6_active [Neuroblastoma Cell Nucleus]
   modifier: ERK_active [Neuroblastoma Cell Cytoplasm] (raises the rate)
   rate = HMM_Modified(Kcat, km, ERK_active, DUSP4_6_inactive)
   with Kcat = 9.15995e-05, km = 3.35444e-05
63. JNK_inhibition_by_DUSP4/6: JNK_active [Neuroblastoma Cell Cytoplasm] => JNK_inactive [Neuroblastoma Cell Cytoplasm]
   modifier: DUSP4/6_active [Neuroblastoma Cell Nucleus] (raises the rate)
   rate = HMM_Modified(Kcat, km, DUSP4_6_active, JNK_active)
   with Kcat = 13732, km = 9.03661e-06
64. MKK4/7_activation: MKK4/7_inactive [Neuroblastoma Cell Cytoplasm] => MKK4/7_active [Neuroblastoma Cell Cytoplasm]
   modifier: ASK/MLK_active [Neuroblastoma Cell Cytoplasm] (raises the rate)
   rate = Glioblastoma_Cell_Cytoplasm * HMM_Modified(Kcat, km, ASK_MLK_active, MKK4_7_inactive)
   with Kcat = 0.590759, km = 1e-06
65. JNK_activation_by_MKK4/7: JNK_inactive [Neuroblastoma Cell Cytoplasm] => JNK_active [Neuroblastoma Cell Cytoplasm]
   modifier: MKK4/7_active [Neuroblastoma Cell Cytoplasm] (raises the rate)
   rate = Glioblastoma_Cell_Cytoplasm * HMM_Modified(Kcat, km, MKK4_7_active, JNK_inactive)
   with Kcat = 16345.5, km = 1e-06
66. MKK4/7_inhibition_by_Akt: MKK4/7_active [Neuroblastoma Cell Cytoplasm] => MKK4/7_inactive [Neuroblastoma Cell Cytoplasm]
   modifier: Akt_active [Neuroblastoma Cell Cytoplasm] (raises the rate)
   rate = Glioblastoma_Cell_Cytoplasm * HMM_Modified(Kcat, km, AktActive, MKK4_7_active)
   with Kcat = 0.000188165, km = 0.466352
67. DUSP2_transcription_by_JNK: DUSP2_inactive [Neuroblastoma Cell Nucleus] => DUSP2_active [Neuroblastoma Cell Nucleus]
   modifier: JNK_active [Neuroblastoma Cell Cytoplasm] (raises the rate)
   rate = HMM_Modified(Kcat, km, JNK_active, DUSP2_inactive)
   with Kcat = 2068.53, km = 0.30431
68. ERK_inhibition_by_DUSP2: ERK_active [Neuroblastoma Cell Cytoplasm] => ERK_inactive [Neuroblastoma Cell Cytoplasm]
   modifier: DUSP2_active [Neuroblastoma Cell Nucleus] (raises the rate)
   rate = HMM_Modified(Kcat, km, DUSP2_active, ERK_active)
   with Kcat = 0.246066, km = 707382
69. p38_inhibition_by_DUSP2: p38_active [Neuroblastoma Cell Nucleus] => p38_inactive [Neuroblastoma Cell Nucleus]
   modifier: DUSP2_active [Neuroblastoma Cell Nucleus] (raises the rate)
   rate = Glioblastoma_Cell_Nucleus * HMM_Modified(Kcat, km, DUSP2_active, p38_active)
   with Kcat = 2.0056e-06, km = 0.00181113
70. N-MYC_degradation_by_GSK3b: N-MYC [Neuroblastoma Cell Cytoplasm] => N-MYC_pp [Neuroblastoma Cell Cytoplasm]
   modifier: GSK3b_active [Neuroblastoma Cell Cytoplasm] (raises the rate)
   rate = Glioblastoma_Cell_Cytoplasm * HMM_Modified(Kcat, km, GSK3b_active, N_MYC)
   with Kcat = 0.4767, km = 2.32369e-06
71. GSK3b_inactivation_by_Akt: GSK3b_active [Neuroblastoma Cell Cytoplasm] => GSK3b_inactive [Neuroblastoma Cell Cytoplasm]
   modifier: Akt_active [Neuroblastoma Cell Cytoplasm] (raises the rate)
   rate = Glioblastoma_Cell_Cytoplasm * HMM_Modified(Kcat, km, AktActive, GSK3b_active)
   with Kcat = 0.445559, km = 6291.13
72. MYCN_transcription_by_STAT3_p: MYCN [Neuroblastoma Cell Cytoplasm] => MYCN_mRNA [Neuroblastoma Cell Nucleus]
   modifier: STAT3_p [Neuroblastoma Cell Nucleus] (raises the rate)
   rate = HMM_Modified(Kcat, km, STAT3_p, MYCN)
   with Kcat = 4358.93, km = 625.826
73. MYCN_mRNA_degradation: MYCN_mRNA [Neuroblastoma Cell Nucleus] => MYCN_mRNA_degraded [Neuroblastoma Cell Nucleus]
   rate = Glioblastoma_Cell_Nucleus * k1 * MYCN_mRNA
   with k1 = 0.00177055
74. DUSP2_transcription_by_N-MYC: DUSP2_inactive [Neuroblastoma Cell Nucleus] => DUSP2_active [Neuroblastoma Cell Nucleus]
   modifier: N-MYC [Neuroblastoma Cell Cytoplasm] (raises the rate)
   rate = HMM_modified(Kcat, N_MYC, DUSP2_inactive, km)
   with Kcat = 0.00372918, km = 0.000713062
75. PI3K_activation_by_ALK: PI3K_inactive [Neuroblastoma Cell Cytoplasm] => PI3K_active [Neuroblastoma Cell Cytoplasm]
   modifier: ALK_Mutated [Neuroblastoma Cell Cytoplasm] (raises the rate)
   rate = Glioblastoma_Cell_Cytoplasm * HMM_Modified(Kcat, km, ALK_Mutated, PI3KInactive)
   with Kcat = 8.8, km = 6827.58
76. STAT3_phosphorilation_by_ALK: STAT3 [Neuroblastoma Cell Nucleus] => STAT3_p [Neuroblastoma Cell Nucleus]
   modifier: ALK_Mutated [Neuroblastoma Cell Cytoplasm] (raises the rate)
   rate = HMM_Modified(Kcat, km, ALK_Mutated, STAT3)
   with Kcat = 5.452, km = 1.55479
77. EGFR_bound_degradation: EGFR_bound [Neuroblastoma Cell Cytoplasm] => degradedEGFR [Neuroblastoma Cell Cytoplasm]
   rate = Glioblastoma_Cell_Cytoplasm * k1 * EGFR_di_p
   with k1 = 0.1
78. PDL1_transcription_by_STAT3_p: STAT3_p [Neuroblastoma Cell Nucleus] => PDL1_mRNA [Neuroblastoma Cell Nucleus]
   rate = Glioblastoma_Cell_Nucleus * Henri_Michaelis_Menten__irreversible(STAT3_p, Km, V)
   with Km = 0.918449, V = 0.0301143
79. AMPK_activation: AMPK_inactive [Neuroblastoma Cell Cytoplasm] <=> AMPK_active [Neuroblastoma Cell Cytoplasm]
   rate = Glioblastoma_Cell_Cytoplasm * (k1 * AMPK_inactive - k2 * AMPK_active)
   with k1 = 0.959653, k2 = 0.912883
80. mTORC1_inhibition_by_AMPK: mTORC1_active [Neuroblastoma Cell Cytoplasm] => mTORC1_inactive [Neuroblastoma Cell Cytoplasm]
   modifier: AMPK_active [Neuroblastoma Cell Cytoplasm] (raises the rate)
   rate = Glioblastoma_Cell_Cytoplasm * HMM_Modified(Kcat, km, AMPK_active, mTORC1Active)
   with Kcat = 0.0487685, km = 0.0011625
81. PTEN_activation: PTEN_inactive [Neuroblastoma Cell Cytoplasm] <=> PTEN_active [Neuroblastoma Cell Cytoplasm]
   rate = Glioblastoma_Cell_Cytoplasm * (k1 * PTEN_inactive - k2 * PTENActive)
   with k1 = 6.62893e-05, k2 = 0.00146868
82. ASK/MLK_inhibition_by_Akt: ASK/MLK_active [Neuroblastoma Cell Cytoplasm] => ASK/MLK_inactive [Neuroblastoma Cell Cytoplasm]
   modifier: Akt_active [Neuroblastoma Cell Cytoplasm] (raises the rate)
   rate = Glioblastoma_Cell_Cytoplasm * HMM_modified(Kcat, AktActive, ASK_MLK_active, km)
   with Kcat = 1e-06, km = 815.976
83. N-MYC_translation_by_MYCN_mRNA: MYCN_mRNA [Neuroblastoma Cell Nucleus] => N-MYC [Neuroblastoma Cell Cytoplasm]
   rate = Henri_Michaelis_Menten__irreversible(MYCN_mRNA, Km, V)
   with Km = 625.826, V = 4358.93
84. ERK_activation_by_ALK: ERK_inactive [Neuroblastoma Cell Cytoplasm] => ERK_active [Neuroblastoma Cell Cytoplasm]
   modifier: ALK_Mutated [Neuroblastoma Cell Cytoplasm] (raises the rate)
   rate = Glioblastoma_Cell_Cytoplasm * HMM_modified(Kcat, ALK_Mutated, ERK_inactive, km)
   with Kcat = 0.038, km = 2073.56
85. Crizotinib: ALK_Mutated [Neuroblastoma Cell Cytoplasm] => (nothing)
   modifier: Crizotinib [Neuroblastoma Cell Cytoplasm] (raises the rate)
   rate = Glioblastoma_Cell_Cytoplasm * HMM_modified(Kcat, Crizotinib, ALK_Mutated, km)
   with Kcat = 7e+12, km = 0.00319548
86. EGFR_inhibitor: EGFR_free [Neuroblastoma Cell Cytoplasm] => EGFR_inhibited [Neuroblastoma Cell Cytoplasm]
   modifier: Gefitinib [Neuroblastoma Cell Cytoplasm] (raises the rate)
   rate = Glioblastoma_Cell_Cytoplasm * HMM_Modified(Kcat, km, Gefitinib, EGFR_f)
   with Kcat = 5.24896e+08, km = 0.0259114
87. Gefitinib degradataion: Gefitinib [Neuroblastoma Cell Cytoplasm] => (nothing)
   rate = Glioblastoma_Cell_Cytoplasm * k1 * Gefitinib
   with k1 = 2.9252e-07
88. Crizotinib degradation: Crizotinib [Neuroblastoma Cell Cytoplasm] => (nothing)
   rate = Glioblastoma_Cell_Cytoplasm * k1 * Crizotinib
   with k1 = 5.92527e-08

Functions
- HMM_Modified(Kcat, km, species_14, species_17) = Kcat * species_14 * species_17 / (km + species_17)
- P90Rsk_Activation_0(KcatP90RSK, ERK_active, P90Rsk_inactive, kmP90Rsk) = KcatP90RSK * ERK_active * P90Rsk_inactive / (kmP90Rsk + P90Rsk_inactive)
- RAS_Activation_0(KcatRAS, SOS_active, RAS_inactive, kmRAS) = KcatRAS * SOS_active * RAS_inactive / (kmRAS + RAS_inactive)
- HMM_modified(Kcat, species_14, species_17, km) = Kcat * species_14 * species_17 / (km + species_17)
- HMM_activation_and_inhibition_STAT1(Kcat, Activator, Inhibitor1, Ki1, Inhibitor2, Ki2, Inhibitor3, Ki3, Substrate, Km) = Kcat * Activator / (1 + Inhibitor1 / Ki1 + Inhibitor2 / Ki2 + Inhibitor3 / Ki3) * Substrate / (Km + Substrate)
- HMM_activation_and_inhibition_STAT3(Kcat, Activator, Inhibitor1, Ki1, Inhibitor2, Ki2, Inhibitor3, Ki3, Inhibitor4, Ki4, Substrate, Km) = Kcat * Activator / (1 + Inhibitor1 / Ki1 + Inhibitor2 / Ki2 + Inhibitor3 / Ki3 + Inhibitor4 / Ki4) * Substrate / (Km + Substrate)
- Henri_Michaelis_Menten__irreversible(substrate, Km, V) = V * substrate / (Km + substrate)
- SOS_activation_by_EGFR(KEGF, EGFR_di_p, SOS_inactive, KmEGF) = KEGF * EGFR_di_p * SOS_inactive / (SOS_inactive + KmEGF)
- SOS_activation_by_NGF_0(KNGF, bNGFR, SOS_inactive, KmNGF) = KNGF * bNGFR * SOS_inactive / (SOS_inactive + KmNGF)
- SOS_deactivation_by_P90Rsk_0(kdSOS, P90Rsk_active, SOS_active, KmdSOS) = kdSOS * P90Rsk_active * SOS_active / (SOS_active + KmdSOS)
- SOS_deactivation_by_ERK_0(KcatERK, ERK_active, SOS_active, KmERK) = KcatERK * ERK_active * SOS_active / (KmERK + SOS_active)

Parameters
KcatEGF = 694.731 1/s; KmEGF = 6.08607e+06 mmol/ml; KcatNGF = 389.428 1/s; KmNGF = 2112.66 mmol/ml; KrbNGF = 1.38e-07; KruNGF = 0.0072; KcatSOS = 647.019 1/s; KmSOS = 360000 mmol/ml; KcatERK = 0.0213697 1/s; KmERK = 763523 mmol/ml; KcatP90Rsk = 0.0100758 1/s; KmP90Rsk = 360000 mmol/ml
KcatRAS = 32.344 1/s; KmRAS = 35954.3 mmol/ml; KcatRasGap = 77.6942 1/s; KmRasGap = 73733.3 mmol/ml; KcatC3GNGF = 146.912 1/s; KmC3GNGF = 12876.2 mmol/ml; KcatC3G = 1.40145 1/s; KmC3G = 10965.6 mmol/ml; KcatRap1toBRaf = 0.776 1/s; KmRap1toBraf = 360000 mmol/ml